Organism: Homo sapiens

Complexes listed under this subunit:
[this subunit] x2 [PDB; PDB:6sty, PDB:6rcl, PDB:6rcn, PDB:6n6j, PDB:6j7z, PDB:6n6k, PDB:6n6i, PDB:6j80]

Subunit: REXO2